# Nonaspanin (TM9SF) (TC 9.A.2)
Organism: Homo sapiens
Source: UniProt family, family

Members (4):
- TM9SF1, TM9SF2, TM9SF3, TM9SF4